Sap130: innate immunity interactions
Curated in InnateDB. Organism: Mus musculus.

- Clec4e interacts with Sap130 (physical association; Clec4e dna). coimmunoprecipitation, T cell, hybridoma cell line, PMID 18776906
- Complex of 5 interactors (physical association; Clec4e dna). coimmunoprecipitation, T cell, hybridoma cell line, PMID 18776906